Pathway figure: Insulin signaling pathway in adipocytes: showing potential sites of rhoifolin and cosmosiin interactions
Paper: Insulin-Mimetic Action of Rhoifolin and Cosmosiin Isolated from Citrus grandis (L.) Osbeck Leaves: Enhanced Adiponectin Secretion and Insulin Receptor Phosphorylation in 3T3-L1 Cells. Yerra Koteswara Rao, et al. Evid Based Complement Alternat Med. 2011;2011:624375. PMC3152991, F6
Candidate Mus musculus genes, from OCR of the figure and alias matching: Cbl, gs, Gs
